TSPAN3 (tetraspanin 3)
Signalling relations curated in SPIKE. Organism: Homo sapiens.

Interacts with: EWSR1 (IP) [PMID 16189514, 16713569]